NatC N-alpha-acetyltransferase complex
Organism: Saccharomyces cerevisiae S288C
Complex Portal accession: CPX-781
Also called: N-terminal acetyltransferase C complex; NatC Nalpha-terminal acetyltransferase; N(alpha)-acetyltransferase NatC; L-A virus GAG protein N-acetyltransferase

N(alpha)-acetyltransferases, NatA (CPX-781), NatB (CPX-782) and NatC, carry out N-terminal acetylation, one of the most common co-translational modifications. Mak3 is the catalytic subunit of NatC. All three subunits are required for NatC activity. NatC substrates are rare but subclasses of proteins with Met-Ile, Met-Leu, Met-Trp, or Met-Phe termini are not acetylated in Mak3 deletion mutants. All three deletion strains showed similar phenotypes, including slower growth on non-fermentable carbon sources at elevated temperature.

Gene Ontology: peptide alpha-N-acetyltransferase activity (GO:0004596); NatC complex (GO:0031417)

Components:
MAK31 (N-alpha-acetyltransferase 38, NatC auxiliary subunit, UniProt P23059)
MAK10 (N-alpha-acetyltransferase 35, NatC auxiliary subunit, UniProt Q02197)
MAK3 (N-alpha-acetyltransferase 30, UniProt Q03503)

EC: 2.3.1.256
Rhea reactions: RHEA:50520, RHEA:50532, RHEA:50560, RHEA:50524, RHEA:50528
Evidence: physical interaction evidence used in manual assertion (ECO:0000353); intact:EBI-808326
References: PMID 12890471, PMID 11274203